Salmeterol
KEGG compound C07241

Properties:
* Formula: C25H37NO4
* Exact mass: 415.2723
* Mol weight: 415.56

Comment:
* Same as: D05792

Cross-references:
* CAS: 89365-50-4
* PubChem: 9450
* NIKKAJI: J361.706H
